Molecular mechanisms of OLIG2 transcription factor in brain cancer
Molecular mechanisms of OLIG2 transcription factor in brain cancer. Igor F. Tsigelny, et al. Oncotarget. 2016 Aug 16;7(33):53074-53101. PMC5288170, Figure 1

(A) Expression of OLIG2 is inducted by SHH and FGF proteins. (B) OLIG2 cell cycle impact. (C) OLIG2 interacting with RHO pathway [].

Automatic matches of the figure's words to Homo sapiens gene names (unchecked): SHH, SMO, PTCH1, MDM2, FGF2, OLIG1, OLIG2, FGFR2, PTCH2, TCF3, CDK6, CDK4, HIP1, RHOA
